RHEA:26414: monoamine oxidase

Enzyme classification: EC 1.4.3.4, monoamine oxidase
Equation: a secondary aliphatic amine + O2 + H2O = a primary amine + an aldehyde + H2O2
Left side:
- a secondary aliphatic amine [secondary aliphatic ammonium ion]: CHEBI:58855; formula CH4NR2, charge 1; SMILES *C[NH2+]*
- O2 [dioxygen]: CHEBI:15379; formula O2, charge 0; SMILES O=O
- H2O [water]: CHEBI:15377; formula H2O, charge 0; SMILES O
Right side:
- a primary amine [primary ammonium ion]: CHEBI:65296; formula H3NR, charge 1; SMILES *[NH3+]
- an aldehyde [aldehyde]: CHEBI:17478; formula CHOR, charge 0; SMILES *C=O
- H2O2 [hydrogen peroxide]: CHEBI:16240; formula H2O2, charge 0; SMILES OO
Reaction SMILES (left to right): *C[NH2+]*.O=O.[H]O[H]>>*[NH3+].*C([H])=O.[H]OO[H]
Status: approved, chemically balanced.
Gene Ontology function: GO:0097621 monoamine oxidase activity
Cross-references: MetaCyc RXN-9598; KEGG R01853
General form of 1 reaction(s):
- (R)-adrenaline + O2 + H2O = (R)-3,4-dihydroxymandelaldehyde + methylamine + H2O2 (RHEA:51168)

Enzymes curated in Swiss-Prot (23 proteins, 14 organisms):
- Homo sapiens (Human): MAOA, Amine oxidase [flavin-containing] A (P21397; experimental; PMID:20493079); MAOB, Amine oxidase [flavin-containing] B (P27338; experimental; PMID:20493079)
- Rattus norvegicus (Rat): Maob, Amine oxidase [flavin-containing] B (P19643; experimental; PMID:20493079); Maoa, Amine oxidase [flavin-containing] A (P21396; experimental; PMID:20493079)
- Aspergillus niger: maoN, Monoamine oxidase N (P46882)
- Bos taurus (Bovine): MAOA, Amine oxidase [flavin-containing] A (P21398; by similarity); MAOB, Amine oxidase [flavin-containing] B (P56560; by similarity)
- Canis lupus familiaris (Dog) (Canis familiaris): MAOA, Amine oxidase [flavin-containing] A (P58027; by similarity); MAOB, Amine oxidase [flavin-containing] B (Q7YRB7; by similarity)
- Cavia porcellus (Guinea pig): MAOB, Amine oxidase [flavin-containing] B (P58028; by similarity)
- Danio rerio (Zebrafish) (Brachydanio rerio): mao, Amine oxidase [flavin-containing] (Q6NSN2; by similarity)
- Dictyostelium discoideum (Social amoeba): maoA, Probable flavin-containing monoamine oxidase A (Q54IT3); maoB-1, Probable flavin-containing monoamine oxidase B (Q556K3); maoC-1, Probable flavin-containing monoamine oxidase C (Q556K4)
- Equus caballus (Horse): MAOA, Amine oxidase [flavin-containing] A (Q5NU32; by similarity)
- Mus musculus (Mouse): Maoa, Amine oxidase [flavin-containing] A (Q64133; by similarity); Maob, Amine oxidase [flavin-containing] B (Q8BW75; by similarity)
- Oncorhynchus mykiss (Rainbow trout) (Salmo gairdneri): mao, Amine oxidase [flavin-containing] (P49253)
- Ovis aries (Sheep): MAOA, Amine oxidase [flavin-containing] A (O18851; by similarity)
- Pongo abelii (Sumatran orangutan) (Pongo pygmaeus abelii): MAOA, Amine oxidase [flavin-containing] A (Q5RE60; by similarity); MAOB, Amine oxidase [flavin-containing] B (Q5RE98; by similarity)
- Sus scrofa (Pig): MAOB, Amine oxidase [flavin-containing] B (Q6PLK3; by similarity); MAOA, Amine oxidase [flavin-containing] A (Q6Q2J0; by similarity)

Literature: PMID:15279562, PMID:16129825
